NKG7: pathway-derived functional interactions
Reactome functional interaction network. Organism: Homo sapiens.

NKG7 is acted on by [expression control] BCL3, IRF4, NFKB1.